A working model illustrating HHcy-induced ER oxidative stress and inflammation in endothelial cells
Homocysteine causes vascular endothelial dysfunction by disrupting endoplasmic reticulum redox homeostasis. Xun Wu, et al. Redox Biol. 2019 Jan;20:46-59. PMC6174864, F8

A working model illustrating HHcy-induced ER oxidative stress and inflammation in endothelial cells. At steady state, the Ero1α/GPx7/PDI triad safeguards ER redox homeostasis during oxidative protein folding. In this scenario, O2 is consumed by Ero1α to produce H2O2, which is further utilized by GPx7, with H2O being released. An elevated Hcy level increases the GSH/GSSG ratio in the ER of endothelial cells, which, in turn, generates additional reduced PDI (PDIred) from oxidized PDI (PDIoxi). Reduced PDI quickly activates Ero1α, leading to the accumulation of H2O2, which results in ER over-oxidation. On one hand, ER oxidative stress can cause inflammatory activation by upregulating the expression of ICAM-1/VCAM-1 adhesion molecules and HIF-1α. HIF-1α positively regulates the expression of Ero1α and may further amplify H2O2 accumulation and oxidative stress. On the other hand, over-oxidation of ER can also activate UPR signaling and elicit a cellular antioxidant response through NRF2. In particular, NRF2 induces GPx7 expression to scavenge Ero1α-produced H2O2 and to re-establish ER redox homeostasis. However, in chronic HHcy pathology, the NRF2-GPx7 antioxidant pathway is restrained in endothelial cells, which exaggerates ER oxidative stress and further contributes to endothelial inflammation and vasculopathy.

Text mining of the figure suggests these Homo sapiens genes: ERO1A, VCAM1, ICAM1, GPX7
